Protein: Rcan1 (regulator of calcineurin 1)
Species: Mus musculus
Database: PhosphoSitePlus regulatory sites
Protein type: Inhibitor
UniProt: Q9JHG6

Modified sites with a known effect (6):
- S146 phosphorylation: AQTLHIGsSHLAPPN | domain Calcipressin | function: molecular association, regulation | protein binding: PPP3CA (disrupted) | PMID 22864830
- S161 phosphorylation: PDKQFLIsPPASPPV | domain Calcipressin | function: molecular association, regulation | protein binding: PPP3CA (disrupted) | PMID 22864830
- S165 phosphorylation: FLISPPAsPPVGWKQ | domain Calcipressin | function: molecular association, regulation | protein binding: PPP3CA (disrupted) | PMID 22864830
- T177 phosphorylation: WKQVEDAtPVINYDL | domain Calcipressin | function: molecular association, regulation | protein binding: PPP3CA (disrupted) | PMID 22864830
- T206 phosphorylation: LHAATDTtPSVVVHV | domain Calcipressin | function: molecular association, regulation | protein binding: PPP3CA (disrupted) | PMID 22864830
- T246 phosphorylation: QTRRPEYtPIHLS__ | function: molecular association, regulation | protein binding: RCAN1 (induced) | note: induces RCAN1 oligomers and insoluble aggregates | PMID 24021800
